Type: protein
Organism: Homo sapiens

Targets:
[this protein] up-regulates the activity of CTNNB1 by phosphorylation at Tyr86, Tyr30, Tyr64. PMID 28821617
[this protein] up-regulates the activity of EZH2 by phosphorylation at Tyr244. PMID 28868240
[this protein] up-regulates the activity of JAK1 by phosphorylation at Tyr1034, Tyr1035. PMID 12559972
[this protein] up-regulates JAK1 by phosphorylation. PMID 17259970
[this protein] up-regulates [this protein] by phosphorylation at Tyr785, Tyr939, Tyr904, Tyr980. PMID 18250158, PMID 9391116
[this protein] up-regulates the activity of NFATC1 by phosphorylation at Tyr371. PMID 23263556
[this protein] up-regulates PLD2 by phosphorylation at Tyr415. PMID 20176813
[this protein] up-regulates SIGLEC10 by phosphorylation at Tyr597, Tyr667. PMID 11733002
[this protein] up-regulates STAT3 by phosphorylation. PMID 30029643
[this protein] up-regulates STAT5A by phosphorylation at Tyr694. PMID 19088846, PMID 18250158
[this protein] down-regulates [this protein] by phosphorylation at Tyr981. PMID 9391116
[this protein] acts, with unknown effect, on SIGLEC10 by phosphorylation at Tyr691. PMID 11733002

Regulator: JAK3
Identifier: P52333
Protein name: Tyrosine-protein kinase JAK3